AMP biosynthesis via de novo pathway in Flavobacterium psychrophilum (strain ATCC 49511 / DSM 21280 / CIP 103535 / JIP02/86)

Class: Purine metabolism

Sub-pathway: AMP from IMP
Step 1 of 2: Adenylosuccinate synthetase, gene purA (FP1902), UniProt A6H0U4, EC 6.3.4.4
  IMP + L-aspartate + GTP = N(6)-(1,2-dicarboxyethyl)-AMP + GDP + phosphate + 2 H(+) [RHEA:15753]
  Cofactors: Mg(2+)
  Location: Cytoplasm
  Function: Plays an important role in the de novo pathway of purine nucleotide biosynthesis. Catalyzes the first committed step in the biosynthesis of AMP from IMP.
  Evidence for the pathway: by sequence model
